glutathione biosynthesis

Organism: Homo sapiens
Source: HumanCyc (Pathway Commons 12) GLUTATHIONESYN-PWY

Steps in order:

1. L-cysteine + L-glutamate + ATP → L-gamma-glutamylcysteine + ADP + phosphate + H+
cys + glt + ATP => ADP + H+ + phosphate + L-gamma-glutamylcysteine
Takes place in: cytosol
Enzyme or catalyst: glutamate--cysteine ligase; inhibited by cystamine; inhibited by glutathione; inhibited by buthionine sulfoximine (EC 6.3.2.2)
Where:
  L-gamma-glutamylcysteine = L-gamma-glutamyl-L-cysteine
  glutamate--cysteine ligase = complex of glutamate--cysteine ligase catalytic subunit (GCLC), glutamate--cysteine ligase regulatory subunit (GCLM)
  buthionine sulfoximine = S-butyl-DL-homocysteine (S,R)-sulfoximine
PMID: 9675072
Leads to: step 2

2. glycine + L-gamma-glutamylcysteine + ATP → glutathione + ADP + phosphate + H+
ATP + gly + L-gamma-glutamylcysteine => phosphate + ADP + H+ + glutathione
Takes place in: cytosol
Enzyme or catalyst: GSH-S (EC 6.3.2.3)
Where:
  gly = glycine
  GSH-S = complex of 2 GSH-S (GSS)
PMID: 7646467

Genes (3): GCLC, GCLM, GSS